# Glutamate (made or released through SLC1A1+GLS)
Organism: Homo sapiens

Receptors in cell-cell communication lists:
1. GRIA1 (Glutamate receptor 1): listed by CellPhoneDB v5; Signaling by Glutamate; ligand-receptor
2. GRIA2 (Glutamate receptor 2): listed by CellPhoneDB v5; Signaling by Glutamate; ligand-receptor
3. GRIA3 (Glutamate receptor 3): listed by CellPhoneDB v5; Signaling by Glutamate; ligand-receptor
4. GRIA4 (Glutamate receptor 4): listed by CellPhoneDB v5; Signaling by Glutamate; ligand-receptor
5. GRIK1 (Glutamate receptor ionotropic, kainate 1): listed by CellPhoneDB v5; Signaling by Glutamate; ligand-receptor
6. GRIK1+GRIK4: listed by CellPhoneDB v5; Signaling by Glutamate; ligand-receptor
7. GRIK1+GRIK5: listed by CellPhoneDB v5; Signaling by Glutamate; ligand-receptor
8. GRIK2 (Glutamate receptor ionotropic, kainate 2): listed by CellPhoneDB v5; Signaling by Glutamate; ligand-receptor
9. GRIK2+GRIK4: listed by CellPhoneDB v5; Signaling by Glutamate; ligand-receptor
10. GRIK2+GRIK5: listed by CellPhoneDB v5; Signaling by Glutamate; ligand-receptor
11. GRIK3 (Glutamate receptor ionotropic, kainate 3): listed by CellPhoneDB v5; Signaling by Glutamate; ligand-receptor
12. GRIK3+GRIK4: listed by CellPhoneDB v5; Signaling by Glutamate; ligand-receptor
13. GRIK3+GRIK5: listed by CellPhoneDB v5; Signaling by Glutamate; ligand-receptor
14. GRIN1+GRIN2A: listed by CellPhoneDB v5; Signaling by Glutamate; ligand-receptor
15. GRIN1+GRIN2B: listed by CellPhoneDB v5; Signaling by Glutamate; ligand-receptor
16. GRIN1+GRIN2C: listed by CellPhoneDB v5; Signaling by Glutamate; ligand-receptor
17. GRIN1+GRIN2D: listed by CellPhoneDB v5; Signaling by Glutamate; ligand-receptor
18. GRM1 (Metabotropic glutamate receptor 1): listed by CellPhoneDB v5; Signaling by Glutamate; ligand-receptor
19. GRM2 (Metabotropic glutamate receptor 2): listed by CellPhoneDB v5; Signaling by Glutamate; ligand-receptor
20. GRM3 (Metabotropic glutamate receptor 3): listed by CellPhoneDB v5; Signaling by Glutamate; ligand-receptor
21. GRM4 (Metabotropic glutamate receptor 4): listed by CellPhoneDB v5; Signaling by Glutamate; ligand-receptor
22. GRM5 (Metabotropic glutamate receptor 5): listed by CellPhoneDB v5; Signaling by Glutamate; ligand-receptor
23. GRM6 (Metabotropic glutamate receptor 6): listed by CellPhoneDB v5; Signaling by Glutamate; ligand-receptor
24. GRM7 (Metabotropic glutamate receptor 7): listed by CellPhoneDB v5; Signaling by Glutamate; ligand-receptor
25. GRM8 (Metabotropic glutamate receptor 8): listed by CellPhoneDB v5; Signaling by Glutamate; ligand-receptor